# 10,11-Epoxy-3-geranylgeranylindole
KEGG compound C20526

[Properties]
Formula: C28H39NO
Exact mass: 405.3032
Mol weight: 405.61

[Reactions]
3-Geranylgeranylindole + Oxygen + NADPH + H+ <=> 10,11-Epoxy-3-geranylgeranylindole + NADP+ + H2O (R10350, EC 1.14.13.-)
10,11-Epoxy-3-geranylgeranylindole <=> Emindole SB (R10352)

[Pathways]
Indole diterpene alkaloid biosynthesis (map00403)
Metabolic pathways (map01100)
Biosynthesis of secondary metabolites (map01110)

[Modules]
Paspaline biosynthesis, geranylgeranyl-PP + indoleglycerol phosphate => paspaline (M00661)

[Cross-references]
PubChem: 172232273
